Possible Homo sapiens genes, matched automatically to the figure's text: MTOR, EGF, IGF1, EGFR, IGF1R, PDK1, PTEN, RICTOR, TSC2, TSC1, MLST8, RHEB, VHL, EEF2K, PDCD4, EIF4B, EIF4E

Caption: mTOR is a serine/threonine kinase that regulates protein synthesis necessary for cell growth, proliferation, metabolism and angiogenesis. The binding of growth factors to cell surface receptors, such as VEGFr, IGF-receptor (IGF-1r) and EGFr, and by nutrients (amino acids and glucose) entering the cell, subsequently stimulate the mTOR signaling pathway. Key upstream elements include PI3K and AKT involved in the phosphorylation and activation of mTOR. Intracellular kinase PI3K synthesizes membrane phospholipids responsible for activation of the kinase AKT while negative regulator PTEN reverses PI3K activity and suppresses AKT activation. Activation of AKT facilitates phosphorylation of the tuberous sclerosis tumor suppressor gene TSC2 and leads to inactivation the TSC1-2 complex, a key regulator of mTORC1. mTORC1 controls essential signal transduction pathways via its downstream effectors S6K1 and 4E-BP1 and coordinates the production of the transcription factor HIF-1α. Promotion of transcription of angiogenic factors such as VEGF is regulated by HIF-1α in complex with HIF-1β. Dysregulation of the PI3K/AKT/mTOR pathway is observed in many cancers. A number of mechanisms are responsible for hyperactive mTOR signaling including overexpression or activation of growth factor receptors, activation of mutations in PI3K/AKT and decreased expression of PTEN, TSC1–2 or VHL. In this figure, activation is depicted as an arrow while inhibition is represented as a bar.4E-BP1, 4E-binding protein 1; HIF-1α, hypoxia-inducible factor-1α; mTOR, mammalian target of rapamycin; mTORC1, mTOR complex 1; PTEN, phosphatase and tensin homolog; S6K1, S6 kinase 1; TSC, tuberous sclerosis complex; VHL, von Hippel-Lindau. Republished with permission of Informa UK, Ltd., from Research and innovation in the development of everolimus for oncology, Lebwohl D, Thomas G, Lane HA, et al, Expert Opinions on Drug Discovery, Vol. 6, No. 3:323–338, 2011; permission conveyed through Copyright Clearance Center, Inc.
Paper: Differentiating mTOR Inhibitors in Renal Cell Carcinoma. Sumanta K. Pal, et al. Cancer Treat Rev. ;39(7):709-719. PMC4957946, F1
Pathway figure: Differentiating mTOR Inhibitors in Renal Cell Carcinoma
